Pathway figure: Wild type and gain of function mutant TP53 can regulate the sensitivity of pancreatic cancer cells to chemotherapeutic drugs, EGFR/Ras/Raf/MEK, and PI3K/mTORC1/GSK-3 pathway inhibitors, nutraceuticals and alter metabolic properties
Paper: Wild type and gain of function mutant TP53 can regulate the sensitivity of pancreatic cancer cells to chemotherapeutic drugs, EGFR/Ras/Raf/MEK, and PI3K/mTORC1/GSK-3 pathway inhibitors, nutraceuticals and alter metabolic properties. James A. McCubrey, et al. Aging (Albany NY). 2022 Apr 30;14(8):3365-3386. PMC9085237, F16
Automatic matches of the figure's words to Homo sapiens gene names (unchecked): TSC1, TSC2, HK2, HK1, TIGAR, RHEB
Automatic matches of the figure's words to Mus musculus gene names (unchecked): Tsc1, Tsc2, Hk2, Hk1, Tigar, Rheb

Caption: Influences of mutant and WT-TP53 on mitochondrial activity and glucose metabolism and effects of rapamycin and metformin. The effects of WT and mutant TP53 on key enzymes important in glycolysis and how they can influence metabolism and PDAC tumor growth. In our studies, we have examined the effect of GOF mutant TP53 and in some cases WT TP53. In addition, sites of interaction of the type 2 diabetes drug metformin and the immunosuppressive drug rapamycin and their effects on AMPK and mTORC1 are indicated. TP53 can induce mitochondrial apoptosis pathway by regulating the expression of PUMA and other proteins.
